Cytochrome P450 endoplasmic reticulum-associated degradation (ERAD): therapeutic and pathophysiological implications
Cytochrome P450 endoplasmic reticulum-associated degradation (ERAD): therapeutic and pathophysiological implications. Doyoung Kwon, et al. Acta Pharm Sin B. 2020 Jan;10(1):42-60. PMC6976991, F4

Concurrent activation and inactivation of three critical intersecting cellular signaling pathways in Chip-KO mouse hepatocytes: (i) Activation of the injurious CYP2E1-ROS-JNK-signaling pathway resulting in activation of ROS-elicited ASK1-JNK1-c-Jun- and ASK1-JNK1-ATF2-signaling pathways with consequent nuclear pc-Jun-pATF2-heterodimerization and the transcriptional up-regulation of pro-inflammatory factors/cytokines, and proapoptotic Ache-expression. The CYP2E1-dependent steps inhibited by its diagnostic inhibitor 4-methylpyrazole (4MP) are indicated by red stop-lines. (ii) Suppressed insulin-signaling via activated pJNK-1 phosphorylation of insulin receptor substrate 1 (IRS-1) at Ser307, thereby impairing insulin–insulin receptor (InsR)-mediated IRS-1 activation via Tyr895-phosphorylation and ushering insulin resistance. Furthermore, CYP2E1-generated ROS would also inactivate Akt via oxidation, thereby impairing AktS473-phosphorylation required for effective insulin-signaling. (iii) Beneficial activation of the adiponectin-AMPK-FOXO signaling pathways by virtue of liver kinase B1 (LKB1) and AMP-kinase (AMPK1α) being CHIP-substrates that are stabilized upon Chip-KO and CYP2E1-mediated oxidative stress that activates AMPK1α leading to the activation via C-terminal phosphorylation of the FOXO transcriptional factors. Intranuclear import of phosphorylated FOXOs and subsequent upregulation of energy, lipid metabolism, lipophagic, autophagic and oxidative stress resistance genes and elevation of hepatic adiponectin receptors AdipoR1/AdipoR2 genes that would enhance hepatic adiponectin signaling thus further feed-forwarding the ROS-counteracting adiponectin-AMPK-FOXO signaling, at the least during the initial 2–4 months of age. Additionally, enhanced adiponectin-AMPK-signaling also increases the activity of its diagnostic probe, acetyl CoA carboxylase 2 (ACC2), thereby attenuating malonyl CoA production, derepressing carnitine palmitoyltransferase 1 activity, and stimulating mitochondrial FA uptake and β-oxidation. With age progression (>9 months), the persistent oxidative stress, JNK1 activation, ATF2-mediated mitochondrial disruption, inflammation and central venous congestion trigger nuclear pyknosis and hepatocyte ballooning causing the adiponectin-AMPK-FOXO signaling to wane and vanish altogether within 12 months of age, thus enabling the manifestation of overt macrovesicular steatosis and other NASH-hallmarks.

Possible Homo sapiens genes, matched automatically to the figure's text: INSR, F3, CYP2E1, CAT, ADIPOR1, ACHE
Possible Mus musculus genes, matched automatically to the figure's text: Insr, F3, Cyp2e1, Ps, Cat, Adipor1, Ache
